Reaction: gamma-carotene (MNXM1048) = (2'S)-Deoxymyxol 2'-(2,4-di-O-methyl-alpha-L-fucoside) (MNXM1107430)
Not balanced or not checked.
Compounds:
- gamma-carotene (MNXM1048; chebi:27740), C40H56, charge 0, SMILES CC(C)=CCC/C(C)=C/C=C/C(C)=C/C=C/C(C)=C/C=C/C=C(C)/C=C/C=C(C)/C=C/C1=C(C)CCCC1(C)C
- (2'S)-Deoxymyxol 2'-(2,4-di-O-methyl-alpha-L-fucoside) (MNXM1107430; chebi:80189), C48H70O6, charge 0, SMILES CO[C@@H]1[C@H](O[C@@H](/C=C/C(C)=C/C=C/C(C)=C/C=C/C(C)=C/C=C/C=C(C)/C=C/C=C(C)/C=C/C2=C(C)CCCC2(C)C)C(C)(C)O)O[C@@H](C)[C@@H](OC)[C@H]1O

The same reaction in each source database:
- KEGG: gamma-Carotene <=> (2'S)-Deoxymyxol 2'-(2,4-di-O-methyl-alpha-L-fucoside)
- ModelSEED: gamma-Carotene = (2'S)-Deoxymyxol 2'-(2,4-di-O-methyl-alpha-L-fucoside)

Names: R07852

Source identifiers: KEGG R07852, ModelSEED rxn07643
MetaNetX MNXR111436
